Atropine
Cavia porcellus, Comparative Toxicogenomics Database, MeSH D001285

Interactions in context:
- [Atropine co-treated with Obidoxime Chloride] inhibits the reaction [Sarin results in decreased activity of ACHE protein] (PMID 31954867)
- [Atropine co-treated with pralidoxime co-treated with Obidoxime Chloride] inhibits the reaction [Sarin results in decreased activity of ACHE protein] (PMID 31954867)
- [Atropine co-treated with pralidoxime] inhibits the reaction [Sarin results in decreased activity of ACHE protein] (PMID 31954867)
- [Atropine co-treated with Obidoxime Chloride] inhibits the reaction [Sarin results in decreased activity of BCHE protein] (PMID 30217478, 31954867)
- [Atropine co-treated with pralidoxime co-treated with Obidoxime Chloride] inhibits the reaction [Sarin results in decreased activity of BCHE protein] (PMID 31954867)
- [Atropine co-treated with pralidoxime] inhibits the reaction [Sarin results in decreased activity of BCHE protein] (PMID 31954867)

Effects on cell and tissue processes:
- [asoxime chloride results in increased positive regulation of response to drug] which results in increased susceptibility to Atropine, in Tissues (PMID 29129798)
